Dehydroepiandrosterone
Gallus gallus, Comparative Toxicogenomics Database, MeSH D003687

Interactions in context:
- Dehydroepiandrosterone inhibits the reaction [[6-fluorotestosterone co-treated with Norgestrel] binds to and results in increased activity of AR protein] (PMID 33049310)
- Dehydroepiandrosterone binds to and results in increased activity of ESR1 protein (PMID 33049310)
